Organism: Homo sapiens

Regulation collected from pathway and interaction resources:
1. TTN (Titin) acts on [this gene product] [HINT, HPRD, Lit-BM-17, PhosphoPoint; PMID 14583192, 23414517]
2. Signalling regulators without a cited paper, each activates [this gene product]: CSNK2A2 [Wang]
3. DDIT3 (DNA damage-inducible transcript 3 protein) represses transcription of [this gene product] [ExTRI, GEREDB, SIGNOR, TRRUST, DoRothEA confidence D; PMID 15826945, 19299913]
4. DDIT3 (DDIT3 upstream open reading frame protein) represses transcription of [this gene product] [ExTRI, GEREDB, SIGNOR, TRRUST, DoRothEA confidence D; PMID 15826945, 19299913]
5. NKX2-5 (Homeobox protein Nkx-2.5) induces transcription of [this gene product] [ExTRI, SIGNOR; PMID 10477291, 9043061]
6. TP53 (Cellular tumor antigen p53) induces transcription of [this gene product] [ExTRI, TRRUST, DoRothEA confidence D; PMID 20599664, 22016770]
7. AR (Androgen receptor) regulates transcription of [this gene product] [HTRIdb; PMID 20610535]
8. SMAD2 (SMAD family member 2) induces transcription of [this gene product] [TFactS; PMID 11139470]
9. SMAD3 (SMAD family member 3) induces transcription of [this gene product] [RegNetwork, TFactS, TRED, DoRothEA confidence A; PMID 11139470]
10. SMAD6 (SMAD family member 6) represses transcription of [this gene product] [TFactS; PMID 11139470]
11. TEAD1 (Transcriptional enhancer factor TEF-1) induces transcription of [this gene product] [ExTRI, GEREDB, NTNU.Curated; PMID 12384280]
12. ZNF804A (Zinc finger protein 804A) induces transcription of [this gene product] [SIGNOR; PMID 23434502]
13. Binding partners, no direction known: MYPN [HINT, HPRD, Lit-BM-17; PMID 11309420, 14583192]

Intercellular roles and location: intracellular

Target: ANKRD1
Identifier: Q15327
Protein name: Ankyrin repeat domain-containing protein 1